Reaction: dopamine:oxygen oxidoreductase
KEGG reaction R08832

## Equation
2 Dopamine + Oxygen <=> 2 Dopamine quinone + 2 H2O

## Compounds
* H2O (C00001, H2O)
* Oxygen (C00007, O2)
* Dopamine (C03758, C8H11NO2)
* Dopamine quinone (C17755, C8H9NO2)

## Substrate-product pairs
* Dopamine / Dopamine quinone (RC00180)

## Pathways
* Betalain biosynthesis (map00965)

## Enzymes
* (EC 1.10.3.-)
